VEGF pathway and the site of action of the inhibitors
Antiangiogenic therapy in lung cancer: focus on vascular endothelial growth factor pathway. Grzegorz Korpanty, et al. Exp Biol Med (Maywood). ;235(1):3-9. PMC3471161, F1

VEGF pathway and the site of action of the inhibitors. VEGF, vascular endothelial growth factor. (A color version of this figure is available in the online journal)

Candidate Homo sapiens genes, from OCR of the figure and alias matching: VEGFA, VEGFB, VEGFC
